# D-gluconate hydro-lyase (2-dehydro-3-deoxy-D-gluconate-forming)
KEGG reaction R01538

Equation:
D-Gluconic acid <=> 2-Dehydro-3-deoxy-D-gluconate + H2O

Compounds:
* H2O (C00001, H2O)
* 2-Dehydro-3-deoxy-D-gluconate (C00204, C6H10O6)
* D-Gluconic acid (C00257, C6H12O7)

Substrate-product pairs:
* 2-Dehydro-3-deoxy-D-gluconate / D-Gluconic acid (RC00543)

Pathways:
* Pentose phosphate pathway (map00030)
* Metabolic pathways (map01100)
* Microbial metabolism in diverse environments (map01120)
* Carbon metabolism (map01200)

Modules:
* Semi-phosphorylative Entner-Doudoroff pathway, gluconate => glycerate-3P (M00308)
* Non-phosphorylative Entner-Doudoroff pathway, gluconate/galactonate => glycerate (M00309)
* Semi-phosphorylative Entner-Doudoroff pathway, gluconate/galactonate => glycerate-3P (M00633)

Enzymes:
* gluconate/galactonate dehydratase (EC 4.2.1.140)
* gluconate dehydratase (EC 4.2.1.39)

Orthologs:
* gluconate/galactonate dehydratase (gnaD, K05308)

Cross-references:
* RHEA: 21615
